Organism: Homo sapiens

Regulation collected from pathway and interaction resources:
[this gene product] ([this gene product]) acts on [this gene product] [CellChatDB; PMID 32694982, 35253643]
E2F4 (Transcription factor E2F4) regulates transcription of [this gene product] [HTRIdb; PMID 17531812]

Intercellular roles and location: adhesion, cell adhesion, cell surface, cell surface ligand, extracellular, plasma membrane, plasma membrane transmembrane, receptor, transmembrane, transmembrane predicted

Target: PCDHB12
Identifier: Q9Y5F1
Protein name: Protocadherin beta-12